Immune evasion mechanisms associated with the PD-1/PD-L1 signaling pathway in the tumor microenvironment of lymphoma
Understanding Immune Evasion and Therapeutic Targeting Associated with PD-1/PD-L1 Pathway in Diffuse Large B-cell Lymphoma. Moo-Kon Song, et al. Int J Mol Sci. 2019 Mar;20(6):1326. PMC6470519, Figure 1

Immune evasion mechanisms associated with the PD-1/PD-L1 signaling pathway in the tumor microenvironment of lymphoma. Upon PD-1 engagement, SHP-1/2 is recruited and then the downstream signal of TCR is inhibited. Ultimately, T-cell exhaustion and tolerance is induced. Meanwhile, PD-L1 expression is promoted via multiple mechanisms, such as alterations of chromosome 9p24.1, MYD88 mutation, SOCS-1 mutation, EBV infection, and increased cytokines (IFN-γ, IL-10); hence cancer-cell proliferation and dissemination is possible.
